Duloxetine Hydrochloride
Mus musculus, Comparative Toxicogenomics Database, MeSH D000068736

Interactions in context:
- Duloxetine Hydrochloride results in decreased activity of [KCNJ3 mRNA co-treated with KCNJ5 mRNA] (PMID 22164246)
- Duloxetine Hydrochloride results in decreased activity of [KCNJ3 mRNA co-treated with KCNJ6 mRNA] (PMID 22164246)
